Regulon: metR regulon
Organism: Escherichia coli K-12 MG1655
Source: CoryneRegNet 7
Regulator gene: b3828, DNA-binding transcriptional dual regulator MetR

Activated targets (4):
- glyA (b2551), serine hydroxymethyltransferase: site CGGATTTCTTTTCAG, experimental (RegulonDB); site GTGAAAAATTTGCAT, experimental (RegulonDB)
- metE (b3829), cobalamin-independent homocysteine transmethylase: site GTGAAGGACTTTCAT and GCGCAAATTATTCAT, experimental (RegulonDB)
- metH (b4019), cobalamin-dependent methionine synthase: site TTGAACAAATCTCAT, experimental (RegulonDB)
- hmp (b2552), nitric oxide dioxygenase: site ATGCAAATTTTTCAC, experimental (RegulonDB)

Repressed targets (1):
- metR (b3828), DNA-binding transcriptional dual regulator MetR: site ATGAAAGTCCTTCAC and ATGAATAATTTGCGC, experimental (RegulonDB)
